MNXR94709: 1-acylglycerophosphoethanolamine O-acyltransferase (18:2(9Z,12Z)/18:3(5Z,12Z,15Z))

Reaction: Pinolenyl-coa (MNXM145692) + 1-Acyl-sn-glycero-3-phosphoethanolamine (18:2(9Z,12Z)) (MNXM147357) = Phosphatidylethanolamine (18:2(9Z,12Z)/18:3(5Z,9Z,12Z)) (MNXM146217) + CoA (MNXM727276)
Not balanced or not checked.
Compounds:
- Pinolenyl-coa (MNXM145692; biggM:pacoa)
- 1-Acyl-sn-glycero-3-phosphoethanolamine (18:2(9Z,12Z)) (MNXM147357; biggM:1agpe1829Z12Z)
- Phosphatidylethanolamine (18:2(9Z,12Z)/18:3(5Z,9Z,12Z)) (MNXM146217; biggM:pe1829Z12Z1835Z9Z12Z)
- CoA (MNXM727276; chebi:57287), C21H32N7O16P3S, charge -4, SMILES CC(C)(COP(=O)([O-])OP(=O)([O-])OC[C@H]1O[C@@H](N2C=NC3=C2N=CN=C3N)[C@H](O)[C@@H]1OP(=O)([O-])[O-])[C@@H](O)C(=O)NCCC(=O)NCCS

The same reaction in each source database:
- BiGG 1AGPEAT1829Z12Z1835Z9Z12Z (1-acylglycerophosphoethanolamine O-acyltransferase (18:2(9Z,12Z)/18:3(5Z,12Z,15Z))): Coenzyme A + Phosphatidylethanolamine (18:2(9Z,12Z)/18:3(5Z,9Z,12Z)) = 1-Acyl-sn-glycero-3-phosphoethanolamine (18:2(9Z,12Z)) + Pinolenyl-coa
- ModelSEED rxn35154 (1-acylglycerophosphoethanolamine O-acyltransferase (18:2(9Z,12Z)/18:3(5Z,12Z,15Z)); R_1AGPEAT1829Z12Z1835Z9Z12Z): 1-Acyl-sn-glycero-3-phosphoethanolamine (18:2(9Z,12Z)) + pinolenyl-coa = CoA + phosphatidylethanolamine (18:2(9Z,12Z)/18:3(5Z,9Z,12Z))
